EC 2.1.1.153: vitexin 2''-O-rhamnoside 7-O-methyltransferase

Class: Transferases (EC 2.-.-.-) > Transferring one-carbon groups (EC 2.1.-.-) > Methyltransferases (EC 2.1.1.-)
Reaction catalysed:
- vitexin 2''-O-beta-L-rhamnoside + S-adenosyl-L-methionine = 7-O-methylvitexin 2''-O-beta-L-rhamnoside + S-adenosyl-L-homocysteine + H(+)
Rhea reactions: vitexin 2''-O-beta-L-rhamnoside + S-adenosyl-L-methionine = 7-O-methylvitexin 2''-O-beta-L-rhamnoside + S-adenosyl-L-homocysteine + H(+) (RHEA:11432)
Comments:
- The flavonoids vitexin and isovitexin 2''-O-arabinoside do not act as substrates for the enzyme from oats (Avena sativa).
